3A-Deolivosylpremithramycin B (cpd19973) in ModelSEED biochemistry

formula C47H61O21, charge -1, mass 962.0; SMILES CO[C@@H]1C([O-])=C(C(C)=O)C(=O)[C@@]2(O[C@H]3C[C@@H](O[C@H]4C[C@@H](O[C@H]5C[C@](C)(O)[C@H](O)[C@@H](C)O5)[C@@H](O)[C@@H](C)O4)[C@H](O)[C@@H](C)O3)C(=O)c3c(cc4cc(O[C@H]5C[C@@H](O)[C@H](O)[C@@H](C)O5)c(C)c(O)c4c3O)C[C@@H]12; InChIKey UAMBJRMXUKZHCK-PRUFDSPOSA-M

KEGG C18710; MetaCyc CPD-14351

Formed in:
- dTDP-D-olivose + Premithramycin A3 => H+ + dTDP + 3A-Deolivosylpremithramycin B (rxn16192, EC 2.4.1.-)
- H2O [inside] + ATP [inside] + 3A-Deolivosylpremithramycin B [inside] => ADP [inside] + Phosphate [inside] + H+ [inside] + 3A-Deolivosylpremithramycin B [outside] (rxn18840, EC 3.6.3.44)
Consumed in:
- dTDP-D-olivose + 3A-Deolivosylpremithramycin B <=> H+ + dTDP + Premithramycin B (rxn16193, EC 2.4.1.-)